Relations between molecules in a Homo sapiens pathway from PathBank.
The pairs below are inferred automatically from reactions and complexes. Any citations are for those, not for the pair itself.

- ACO2 catalyses a step that precedes the step catalysed by IDH3A, IDH3B, IDH3G [PMID 1052766, 1946331, 4336621, 10419470, 10601238, 14555658 and 8 more].
- CS catalyses a step that precedes the step catalysed by ACO2 [PMID 106132, 1052766, 1946331, 6824331, 9630632, 9792662 and 10 more]; DHTKD1 [PMID 2188967, 6824331, 9727038, 9792662, 9809442, 11752427 and 4 more]; DLAT [PMID 3174635, 6824331, 9045657, 9792662, 9809442, 16049940 and 3 more]; DLD [PMID 106132, 1429740, 1542694, 2188967, 2914958, 3174635 and 24 more]; DLST [PMID 106132, 1542694, 2188967, 6824331, 8076640, 9727038 and 12 more]; PDHA1, PDHB [PMID 3174635, 6824331, 9045657, 9792662, 9809442, 9933076 and 7 more]; SUCLG1, SUCLG2 [PMID 9765291, 9933076, 13783048, 16006620].
- DHTKD1 catalyses a step that precedes the step catalysed by SUCLG1, SUCLG2.
- DLAT catalyses a step that precedes the step catalysed by CS [PMID 3174635, 6824331, 9045657, 9792662, 9809442, 16049940 and 3 more].
- DLD catalyses a step that precedes the step catalysed by CS [PMID 3174635, 6824331, 9045657, 9792662, 9809442, 9933076 and 7 more]; SUCLG1 [PMID 1542694, 8076640, 9765290, 9765291, 10727444, 11477096 and 8 more]; SUCLG2 [PMID 1542694, 8076640, 9765290, 9765291, 10727444, 11477096 and 7 more].
- DLST catalyses a step that precedes the step catalysed by SUCLG1 [PMID 1542694, 8076640, 9765290, 9765291, 10727444, 11477096 and 8 more]; SUCLG2 [PMID 1542694, 8076640, 9765290, 9765291, 10727444, 11477096 and 7 more].
- FH catalyses a step that precedes the step catalysed by MDH1 [PMID 409634, 6625603, 9933076, 15565635]; SDHA, SDHB, SDHC, SDHD [PMID 6945861, 16774737, 17111171, 17111172].
- Each of IDH3A, IDH3B, IDH3G catalyses a step that precedes the step catalysed by DHTKD1; DLD, DLST [PMID 1542694, 4336621, 10601238, 11477096, 14555658, 16737955 and 8 more].
- MDH1 catalyses a step that precedes the step catalysed by CS; FH [PMID 9933076, 15565635].
- MPC1 catalyses a step that precedes the step catalysed by DLAT, DLD, PDHA1, PDHB [PMID 4822737, 11945601, 12651851, 21908116, 22628558, 25748677 and 5 more]; PC [PMID 4822737, 4826475, 9585002, 9597748, 10229653, 11945601 and 14 more].
- PC catalyses a step that precedes the step catalysed by CS [PMID 106132, 4826475, 6548474, 6824331, 9585002, 9597748 and 13 more]; MDH1.
- Each of PDHA1, PDHB catalyses a step that precedes the step catalysed by CS [PMID 3174635, 6824331, 9045657, 9792662, 9809442, 9933076 and 7 more].
- Each of SDHA, SDHB, SDHC, SDHD catalyses a step that precedes the step catalysed by FH [PMID 6945861, 8200987, 8682198, 14249115, 14946179, 15652751 and 15 more]; SUCLG1, SUCLG2 [PMID 6945861, 9765291].
- SUCLG1 catalyses a step that precedes the step catalysed by DHTKD1 [PMID 2188967, 9727038, 9765290, 9765291, 10727444, 11752427 and 6 more]; DLAT [PMID 3174635, 9045657, 9765290, 9765291, 10727444, 13181903 and 5 more]; DLD [PMID 1429740, 1542694, 2188967, 2914958, 3174635, 7918575 and 23 more]; DLST [PMID 1542694, 2188967, 8076640, 9727038, 9765290, 9765291 and 13 more]; PDHA1, PDHB [PMID 3174635, 9045657, 9765290, 9765291, 10727444, 12372595 and 8 more]; SDHA, SDHB, SDHC, SDHD [PMID 6945861, 8682198, 9765290, 9765291, 10727444, 13181903 and 17 more].
- SUCLG2 catalyses a step that precedes the step catalysed by DHTKD1 [PMID 2188967, 9727038, 9765290, 9765291, 10727444, 11752427 and 5 more]; DLAT [PMID 3174635, 9045657, 9765290, 9765291, 10727444, 13181903 and 4 more]; DLD [PMID 1429740, 1542694, 2188967, 2914958, 3174635, 7918575 and 22 more]; DLST [PMID 1542694, 2188967, 8076640, 9727038, 9765290, 9765291 and 12 more]; PDHA1, PDHB [PMID 3174635, 9045657, 9765290, 9765291, 10727444, 12372595 and 7 more]; SDHA, SDHB, SDHC, SDHD [PMID 6945861, 8682198, 9765290, 9765291, 10727444, 13181903 and 16 more].
- Each of QH2, FADH2 is consumed under control of SDHA, SDHB, SDHC, SDHD.
- Coenzyme A is consumed under control of DHTKD1, DLAT, DLD, DLST, PDHA1, PDHB, SUCLG1, SUCLG2.
- acetyl-CoA is consumed under control of CS.
- Each of hydron, NAD(+), NADH is consumed under control of MDH1.
- succinyl-CoA is consumed under control of SUCLG1, SUCLG2.
- ATP is consumed under control of PC.
- succinic acid is consumed under control of SDHA, SDHB, SDHC, SDHD, SUCLG1, SUCLG2.
- FAD is consumed under control of SDHA, SDHB, SDHC, SDHD [PMID 6945861].
- hydrogencarbonate is consumed under control of PC [PMID 4826475, 6548474, 9585002, 9597748, 10229653, 12437512 and 4 more].
- fumaric acid is consumed under control of FH, SDHA, SDHB, SDHC, SDHD.
- oxaloacetic acid is consumed under control of CS, MDH1.
- Each of citric acid, cis-aconitic acid is consumed under control of ACO2.
- (S)-malic acid is consumed under control of FH, MDH1.
- isocitric acid is consumed under control of ACO2, IDH3A, IDH3B, IDH3G.
- 2-oxoglutaric acid is consumed under control of DHTKD1, DLD, DLST.
- pyruvic acid is consumed under control of DLAT, DLD, PC, PDHA1, PDHB.
- coenzyme Q10 is consumed under control of SDHA, SDHB, SDHC, SDHD [PMID 8682198, 14249115, 14946179, 15652751, 15987702, 16143825 and 7 more].
- Each of QH2, FADH2 is used to produce FAD, coenzyme Q10, succinic acid.
- Coenzyme A is used to produce acetyl-CoA, succinyl-CoA.
- acetyl-CoA is used to produce Coenzyme A, citric acid.
- Each of hydron, NADH is used to produce (S)-malic acid, NAD(+).
- succinyl-CoA is used to produce Coenzyme A, succinic acid.
- Each of ATP, hydrogencarbonate is used to produce ADP, oxaloacetic acid, phosphate(3-).
- succinic acid is used to produce FADH2, QH2, fumaric acid, succinyl-CoA.
- NAD(+) is used to produce NADH, hydron, oxaloacetic acid.
- Each of FAD, coenzyme Q10 is used to produce FADH2, QH2, fumaric acid.
- fumaric acid is used to produce (S)-malic acid, FAD, coenzyme Q10, succinic acid.
- oxaloacetic acid is used to produce (S)-malic acid, Coenzyme A, NAD(+), citric acid.
- citric acid is used to produce cis-aconitic acid.
- (S)-malic acid is used to produce NADH, fumaric acid, hydron, oxaloacetic acid.
- isocitric acid is used to produce 2-oxoglutaric acid, cis-aconitic acid.
- 2-oxoglutaric acid is used to produce succinyl-CoA.
- cis-aconitic acid is used to produce citric acid, isocitric acid.
- pyruvic acid is used to produce ADP, acetyl-CoA, oxaloacetic acid, phosphate(3-).
- ACO2 controls production of cis-aconitic acid, citric acid, isocitric acid.
- CS controls production of Coenzyme A, citric acid.
- Each of DHTKD1, DLST controls production of succinyl-CoA.
- Each of DLAT, PDHA1, PDHB controls production of acetyl-CoA.
- DLD controls production of acetyl-CoA, succinyl-CoA.
- FH controls production of (S)-malic acid, fumaric acid.
- Each of IDH3A, IDH3B, IDH3G controls production of 2-oxoglutaric acid.
- MDH1 controls production of (S)-malic acid, NAD(+), NADH, hydron, oxaloacetic acid.
- PC controls production of ADP, oxaloacetic acid, phosphate(3-).
- Each of SDHA, SDHB, SDHC, SDHD controls production of FADH2, QH2, coenzyme Q10, fumaric acid, succinic acid; FAD [PMID 6945861].
- Each of SUCLG1, SUCLG2 controls production of Coenzyme A, succinic acid, succinyl-CoA.
- QH2 reacts with FADH2, fumaric acid.
- Coenzyme A reacts with 2-oxoglutaric acid, pyruvic acid, succinic acid.
- Each of acetyl-CoA, NADH reacts with oxaloacetic acid.
- hydron reacts with NADH, oxaloacetic acid.
- succinyl-CoA reacts with phosphate(3-).
- ATP reacts with hydrogencarbonate, pyruvic acid.
- succinic acid reacts with FAD, coenzyme Q10.
- NAD(+) reacts with (S)-malic acid.
- FAD reacts with coenzyme Q10.
- hydrogencarbonate reacts with pyruvic acid.
- FADH2 reacts with fumaric acid.
- MPC1 controls transport of the chemical pyruvic acid.
- Found in complexes with one another: DLAT, DLD, PDHA1, PDHB [PMID 11752427, 11795479, 14681455, 16436377, 19081061, 19240034 and 2 more].
- Found in complexes with one another: DHTKD1, DLD, DLST [PMID 29211711].
- Found in complexes with one another: SDHA, SDHB, SDHC, SDHD [PMID 11803021, 14681455, 30030361].
- Found in complexes with one another: IDH3A, IDH3B, IDH3G [PMID 14555658, 14681455, 28098230, 28139779].
- Found in complexes with one another: SUCLG1, SUCLG2 [PMID 14681455, 15234968, 32627745].

Genes (21): ACO2, CS, DHTKD1, DLAT, DLD, DLST, FH, IDH3A, IDH3B, IDH3G, MDH1, MPC1, PC, PDHA1, PDHB, SDHA, SDHB, SDHC, SDHD, SUCLG1, SUCLG2
Small molecules (23): (S)-malic acid; 2-oxoglutaric acid; ADP; ATP; Coenzyme A; FAD; FADH2; NAD(+); NADH; QH2; acetyl-CoA; cis-aconitic acid; citric acid; coenzyme Q10; fumaric acid; hydrogencarbonate; hydron; isocitric acid; oxaloacetic acid; phosphate(3-); pyruvic acid; succinic acid; succinyl-CoA

Pathway: Citric Acid Cycle